Pathway: pyridoxine 5'-phosphate biosynthesis
Organism: Brucella canis (strain ATCC 23365 / NCTC 10854 / RM-666)

Class: Cofactor biosynthesis

Sub-pathway: pyridoxine 5'-phosphate from D-erythrose 4-phosphate
Step 5 of 5: Pyridoxine 5'-phosphate synthase, gene pdxJ (BCAN_A1416), UniProt A9M642, EC 2.6.99.2
  3-amino-2-oxopropyl phosphate + 1-deoxy-D-xylulose 5-phosphate = pyridoxine 5'-phosphate + phosphate + 2 H2O + H(+) [RHEA:15265]
  Location: Cytoplasm
  Evidence for the pathway: by sequence model
